Organism: Saccharomyces cerevisiae S288c
Source: YEASTRACT+
Targets: 347 genes: 1 with DNA binding evidence, 346 with expression evidence, 0 with both
Sign: positive means that the factor raises the gene's expression

Chip-on-chip (direct evidence; Harbison 2004, PMID 15343339). Strain S288c. Condition: YPD medium; mid-log phase. Genes bound (1):
GND1

Enzymatic measurements (indirect evidence; Gancedo 2015, PMID 25810078). Strain S288c. Condition: 2% lactate. Genes negatively regulated (1):
SUC2

Microarray analysis - WT vs TF Deletion (indirect evidence; Reimand 2010, PMID 20385592). Strain BY4741; S288C; R1158. Condition: Standard YPD conditions Dataset ewxtracted from The Longhorn Array Database (LAD). Transcription factor gene deletion. Genes positively regulated (289):
YBR089W, MRPL36, OPY1, CKS1, RIB7, TYR1, GPX2, TRS20, RIB5, TSC10, APM3, KRR1, RRP7, MRPL32, YCR099C, ACK1, TRM8, PCL2, YFH1, ARP2, SLX5, YRB1, DAS2, CDC34, DPB4,
KIN1, INO2, GIR2, CPR1, ATC1, GCD6, RNH202, RRP45, YDR327W, SVF1, CDC40, DXO1, RPT3, HEH2, VMA8, RAD23, SMB1, YPT31, CAJ1, VHR2, UBC6, RPS8B, GLE2, SPT15, EMP47,
RPL22B, YFR006W, HIS2, PTR3, SUT1, ARI1, ARO2, TAF6, NSA1, YGK1, MCY1, THG1, YGR117C, COG2, PRE9, NAT2, RBG2, YGR219W, MRPL9, NOP19, PUP2, FOL2, GOS1, ARG4, PTC7,
CDC12, YCK1, CRP1, DBP8, RPN10, PPX1, RPS4B, RHO3, MOB1, SEC28, AGE2, GVP36, DOT5, DSN1, YVH1, ERG20, LSM1, GZF3, YJL009W, CTK2, MRX12, NPA3, NNF1, TTI2, IPA1,
BAT2, YRA2, ADD66, YKT6, ELF1, DBR1, RPT1, RPC25, MRPL31, VPH2, KTI12, VPS24, TFA1, MAK11, RAM2, CCE1, MRT4, CAP1, SFT1, MET14, VPS1, SPC34, MTD1, HIF1, RTT109,
POM34, SED5, RSC58, MLO50, SIC1, ARP6, ICT1, YLR101C, APC2, STM1, MAS1, TOS4, HCR1, NMT1, SEC22, COQ11, SEC72, HRI1, VPS38, DCR2, BER1, RPN13, MAG2, SST2, GIM5,
DUS1, RPS1B, VPS71, YOX1, CDC5, ARP9, MSN2, CCS1, SAM37, AEP1, YMR099C, MED11, SAS2, DPI35, RPL13B, TIF34, NUP53, FPY1, SSO2, RTP1, CLN1, AEP2, DYN3, YMR321C, RPD3,
ATP11, RFA2, ZIM17, STB1, PCL1, PDR17, GIS2, RPA49, CSL4, SSU72, RHO5, YNL120C, YAF9, OCA1, RAS2, RHO2, MKS1, GCD10, RPC34, RCF2, ATP23, MRPL50, DBP6, MSO1, POP2,
CDC33, PAP2, MDY2, TPT1, YOL099C, RFC4, HST1, PRE6, RCL1, SFM1, HST3, BUB3, EXO1, HIR2, WHI2, DBP5, ETT1, NOB1, SGO1, CDC21, UFE1, RKI1, INP53, MTR10, DDP1,
HIS3, WTM2, ESA1, ENV9, YTM1, CAF20, YOR277C, HEM4, PLP2, YOR283W, RRG7, FRT1, MSC6, SNX3, SCP1, SAM4, CUB1, APM1, BBP1, YPL245W, CET1, CBP3, RKM1, AFT2, ETL1,
CUP9, MEX67, MRX4, PRM4, PRP46, TAF14, TFB2, MRP51, IDI1, PEX25, ELP4, GLR1, BTS1, RGL1, MNN9, SWI1, HAL1, SUT2, EAF3, CCL1, TIP41, TIF5, SEC8, TFB4, BRR1,
ARO7, MED1, NOT5, LTP1, VPS69, POP5, PRP45, ADE1, KIN3, PIN4, YBL028C, ETR1, RFC5, GYP6

Microarray analysis - WT vs TF Deletion (indirect evidence; Reimand 2010, PMID 20385592). Strain BY4741; S288C; R1158. Condition: Standard YPD conditions Dataset ewxtracted from The Longhorn Array Database (LAD). Transcription factor gene deletion. Genes negatively regulated (56):
PHO5, SAF1, STP22, HSP30, STP4, MTF2, BSC1, GTB1, YDR222W, YDR360W, RSP5, YER186C, SCS3, PAN2, TPO2, YGR139W, YGR151C, YAP1802, RIE1, YHR095W, VTH2, RCY1, APS2, JSN1, DAN1,
EAP1, YLL067C, YLR297W, YLR374C, YLR463C, YAP1, SPO20, MSS1, RCH1, ARG80, YPK2, NDE1, YMR306C-A, YNL338W, TOP2, AQR1, IDP3, YNR066C, HPF1, PFK27, HMS1, CDC31, HRK1, FRE3, FRE5,
ISU1, CQD1, CIP1, SSA1, YRO2, NET1

Regulon: MTH1 regulon
Systematic name: YDR277C
Product: Mth1p
